Organism: Candida albicans SC5314
EC: 3.4.23.24
Specific function: Secreted aspartic peptidases (SAPs) are a group of ten acidic hydrolases considered as key virulence factors. These enzymes supply the fungus with nutrient amino acids as well as are able to degrade the selected host's proteins involved in the immune defense. Induces host inflammatory cytokine production in a proteolytic activity-independent way. Plays a role in tissue damage during superficial infection. Moreover, acts toward human hemoglobin though limited proteolysis to generate a variety of antimicrobial hemocidins, enabling to compete with the other microorganisms of the same physiological niche using the microbicidal peptides generated from the host protein.
Domains: Asp (PF00026)

## Associated metabolites
TRYPSINOGEN

## Gene Ontology
Biological process: proteolysis; signal peptide processing; protein metabolic process; induction by symbiont of defense-related host calcium ion flux; adhesion of symbiont to host; induction by symbiont of host defense response; protein catabolic process; fungal-type cell wall organization; cellular protein catabolic process; pathogenesis; nitrogen compound metabolic process
Cellular component: fungal-type cell wall; extracellular vesicle; extracellular region
Molecular function: aspartic-type endopeptidase activity

## References
PMID 15123810, PMID 17419877, PMID 24025428, PMID 9043112, PMID 9841840, PMID 11478679, PMID 12203839, PMID 12761103, PMID 15845479, PMID 20713630, PMID 21646240, PMID 22302440, PMID 23484407, PMID 23927842, PMID 12028383, PMID 1879921, PMID 15820985, PMID 19880183

Protein: Candidapepsin-2 (gene SAP2, UniProt P0DJ06, HMDBP14604); also called ACP 2, Aspartate protease 2, Secreted aspartic protease 2